MNXR102444: Phosphatidylethanolamine transport via ABC system (n-C16:0, periplasm)

Reaction: H(+) [side 1] + 1,2-dihexadecanoyl-sn-glycero-3-phosphoethanolamine [side 2] + ADP [side 1] + phosphate [side 1] = 1,2-dihexadecanoyl-sn-glycero-3-phosphoethanolamine [side 1] + ATP [side 1] + H2O [side 1]
Mass and charge balanced. Transport between compartments.
Compounds:
- H(+) (MNXM1; mnx:PROTON), H, charge 1, SMILES [H+]
- 1,2-dihexadecanoyl-sn-glycero-3-phosphoethanolamine (MNXM32178; chebi:73005), C37H74NO8P, charge 0, SMILES CCCCCCCCCCCCCCCC(=O)OC[C@H](COP(=O)([O-])OCC[NH3+])OC(=O)CCCCCCCCCCCCCCC
- ADP (MNXM40333; chebi:456216), C10H12N5O10P2, charge -3, SMILES NC1=NC=NC2=C1N=CN2[C@@H]1O[C@H](COP(=O)([O-])OP(=O)([O-])[O-])[C@@H](O)[C@H]1O
- phosphate (MNXM9; chebi:43474), HO4P, charge -2, SMILES [H]OP(=O)([O-])[O-]
- ATP (MNXM3; chebi:30616), C10H12N5O13P3, charge -4, SMILES NC1=NC=NC2=C1N=CN2[C@@H]1O[C@H](COP(=O)([O-])OP(=O)([O-])OP(=O)([O-])[O-])[C@@H](O)[C@H]1O
- H2O (WATER; mnx:WATER), H2O, charge 0, SMILES [H]O[H]
EC numbers: 3.6.3.1 (Transferred entry: 7.6.2.1)

The same reaction in each source database:
- BiGG PE160abcpp (Phosphatidylethanolamine transport via ABC system (n-C16:0, periplasm)): ADP C10H12N5O10P2 [cytosol] + H+ [cytosol] + Phosphate [cytosol] + Phosphatidylethanolamine (dihexadecanoyl, n-C16:0) [periplasm] = ATP C10H12N5O13P3 [cytosol] + H2O H2O [cytosol] + Phosphatidylethanolamine (dihexadecanoyl, n-C16:0) [cytosol]
- ModelSEED rxn09076 (phosphatidylethanolamine transport via ABC system (n-C16:0, periplasm); PE160abcpp; phosphatidylethanolamine transport via ABC system (n-C16:0)): H2O [inside] + ATP [inside] + phosphatidylethanolamine dihexadecanoyl [inside] = ADP [inside] + Phosphate [inside] + H+ [inside] + phosphatidylethanolamine dihexadecanoyl [outside]
- ModelSEED rxn18202 (Mg2+-ATPase; 3.6.3.1-RXN.ce.metaexp.CPD-12819_CPD-12819; ATP phosphohydrolase (phospholipid-flipping); aminophospholipid-transporting ATPase; flippase; phospholipid-translocating ATPase): H2O [inside] + ATP [inside] + 1,2-dipalmitoyl-phosphatidyl-ethanolamine [inside] = ADP [inside] + Phosphate [inside] + H+ [inside] + 1,2-dipalmitoyl-phosphatidyl-ethanolamine [outside]
